MNXR188513: Nicotinate nucleotide adenylyltransferase mitochondrial

Reaction: deamido-NAD(+) (MNXM1103300) + diphosphate (MNXM11) = nicotinate beta-D-ribonucleotide (MNXM1108016) + H(+) (MNXM1) + ATP (MNXM3)
Mass and charge balanced.
EC numbers: 2.7.7.1 (nicotinamide-nucleotide adenylyltransferase); 2.7.7.18 (nicotinate-nucleotide adenylyltransferase)

The same reaction in each source database:
- BiGG NNATm (Nicotinate nucleotide adenylyltransferase mitochondrial): Deamino-NAD+ + Diphosphate = ATP C10H12N5O13P3 + H+ + Nicotinate D-ribonucleotide
- BiGG NNATn (ATP:nicotinamide-nucleotide adenylyltransferase, nucleus): Deamino-NAD+ + Diphosphate = ATP C10H12N5O13P3 + H+ + Nicotinate D-ribonucleotide
- BiGG NNATr (Nicotinate-nucleotide adenylyltransferase): Deamino-NAD+ + Diphosphate = ATP C10H12N5O13P3 + H+ + Nicotinate D-ribonucleotide
- KEGG R03005 (ATP:nicotinamide-nucleotide adenylyltransferase): ATP + Nicotinate D-ribonucleotide <=> Diphosphate + Deamino-NAD+
- MetaCyc NICONUCADENYLYLTRAN-RXN: beta-nicotinate D-ribonucleotide + ATP + H+ => nicotinate adenine dinucleotide + diphosphate
- Rhea 22860: nicotinate beta-D-ribonucleotide + ATP + H(+) = deamido-NAD(+) + diphosphate
- SABIO-RK 2857: ATP + Nicotinate D-ribonucleotide = Diphosphate + Deamino-NAD+
- ModelSEED rxn02155 (ATP:nicotinamide-nucleotide adenylyltransferase; ATP:nicotinate-ribonucleotide adenylyltransferase; NaMN-ATase; Nicotinamide-nucleotide adenylyltransferase 1; Nicotinate-nucleotide adenylyltransferase; R03005; deamido-NAD+ pyrophosphorylase; deamidonicotinamide adenine dinucleotide pyrophosphorylase; nicotinate mononucleotide adenylyltransferase; nicotinate-nucleotide adenylyltransferase; nicotinate-nucleotideadenylyltransferase; nicotinic acid mononucleotide adenylyltransferase): ATP + Nicotinate ribonucleotide = PPi + Deamido-NAD
- ModelSEED rxn30217 (Nicotinamide-nucleotide adenylyltransferase 1; ATP:nicotinamide-nucleotide adenylyltransferase; ATP:nicotinate-ribonucleotide adenylyltransferase; NaMN-ATase; Nicotinate-nucleotide adenylyltransferase; YLR328W_2; deamido-NAD+ pyrophosphorylase; deamidonicotinamide adenine dinucleotide pyrophosphorylase; nicotinate mononucleotide adenylyltransferase; nicotinate-nucleotide adenylyltransferase; nicotinate-nucleotideadenylyltransferase; nicotinic acid mononucleotide adenylyltransferase): ATP + Nicotinate ribonucleotide = PPi + Deamido-NAD
- ModelSEED rxn31945 (Nicotinate-nucleotide adenylyltransferase; ATP:nicotinamide-nucleotide adenylyltransferase; ATP:nicotinate-ribonucleotide adenylyltransferase; NaMN-ATase; Nicotinamide-nucleotide adenylyltransferase 1; deamido-NAD+ pyrophosphorylase; deamidonicotinamide adenine dinucleotide pyrophosphorylase; nicotinate mononucleotide adenylyltransferase; nicotinate-nucleotide adenylyltransferase; nicotinate-nucleotideadenylyltransferase; nicotinic acid mononucleotide adenylyltransferase; rxn478_p): ATP + Nicotinate ribonucleotide = PPi + Deamido-NAD
- ModelSEED rxn35310 (ATP:nicotinamide-nucleotide adenylyltransferase, nucleus; ATP:nicotinamide-nucleotide adenylyltransferase; ATP:nicotinate-ribonucleotide adenylyltransferase; NaMN-ATase; Nicotinamide-nucleotide adenylyltransferase 1; Nicotinate-nucleotide adenylyltransferase; R_ANNAn; deamido-NAD+ pyrophosphorylase; deamidonicotinamide adenine dinucleotide pyrophosphorylase; nicotinate mononucleotide adenylyltransferase; nicotinate-nucleotide adenylyltransferase; nicotinate-nucleotideadenylyltransferase; nicotinic acid mononucleotide adenylyltransferase): ATP + Nicotinate ribonucleotide = PPi + Deamido-NAD
